MNXR156631: EX M03045

Reaction: tricosanoate (MNXM87883) [side 1] = tricosanoate (MNXM87883) [side 2]
Mass and charge balanced. Transport between compartments.
Compounds:
- tricosanoate (MNXM87883; chebi:79007), C23H45O2, charge -1, SMILES CCCCCCCCCCCCCCCCCCCCCCC(=O)[O-]

The same reaction in each source database:
- BiGG EX_M03045_e (EX M03045): Tricosanoic Acid [model boundary] = Tricosanoic Acid [extracellular]
- BiGG HMR_0326 (HMR 0326): Tricosanoic Acid [cytosol] = Tricosanoic Acid [extracellular]
- VMH HMR_0326: Tricosanoic acid [extracellular] => Tricosanoic acid [cytosol]
- VMH HMR_9794: Tricosanoic acid [lysosome] => Tricosanoic acid [cytosol]
